Drug group: Azilsartan
KEGG drug group DG00351

## Class
  Cardiovascular agent
  DG01925  Renin-angiotensin system inhibitor
  DG01495  Angiotensin II receptor antagonist
  DG03231  Antihypertensive
  DG01495  Angiotensin II receptor antagonist

## Members
  D08864  Azilsartan (JAN/USAN/INN)  <JP>
  D08067  Azilsartan medoxomil (USAN)
  D08865  Azilsartan kamedoxomil (USAN)  <US>

## Comment
  ATC code: C09CA09
